L-pipecolate(in) + Na(+)(in) = L-pipecolate(out) + Na(+)(out)
Rhea reaction RHEA:71387

Left side:
- L-pipecolate [L-pipecolic acid zwitterion] (inside): CHEBI:61185; formula C6H11NO2, charge 0; SMILES O=C([O-])[C@@H]1CCCC[NH2+]1
- Na(+) [sodium(1+)] (inside): CHEBI:29101; formula Na, charge 1; SMILES [Na+]
Right side:
- L-pipecolate [L-pipecolic acid zwitterion] (outside): CHEBI:61185; formula C6H11NO2, charge 0; SMILES O=C([O-])[C@@H]1CCCC[NH2+]1
- Na(+) [sodium(1+)] (outside): CHEBI:29101; formula Na, charge 1; SMILES [Na+]
Reaction SMILES (left to right): [H][C@@]1(C(=O)[O-])CCCC[NH2+]1.[Na+]>>[H][C@@]1(C(=O)[O-])CCCC[NH2+]1.[Na+]
Status: approved, transport across a membrane, chemically balanced.

Enzymes curated in Swiss-Prot (5 proteins, 5 organisms):
- Mus musculus (Mouse): Slc6a15, Sodium-dependent neutral amino acid transporter B(0)AT2 (Q8BG16; experimental; PMID:16185194)
- Bos taurus (Bovine): SLC6A15, Sodium-dependent neutral amino acid transporter B(0)AT2 (Q9XS59; by similarity)
- Homo sapiens (Human): SLC6A15, Sodium-dependent neutral amino acid transporter B(0)AT2 (Q9H2J7; by similarity)
- Pongo abelii (Sumatran orangutan) (Pongo pygmaeus abelii): SLC6A15, Sodium-dependent neutral amino acid transporter B(0)AT2 (Q5R9C2; by similarity)
- Rattus norvegicus (Rat): Slc6a15, Sodium-dependent neutral amino acid transporter B(0)AT2 (Q08469; by similarity)

Literature: PMID:16185194
